Proteins encoded by multigene family genes (MGFs) involved in the NFKB signaling pathway
The Multigene Family Genes-Encoded Proteins of African Swine Fever Virus: Roles in Evolution, Cell Tropism, Immune Evasion, and Pathogenesis. Ruojia Huang, et al. Viruses. 2025 Jun;17(6). PMC12197721, F3

The proteins encoded by multigene family genes (MGFs) involved in the NF-κB signaling pathway. The pink box indicates the MGFs-encoded proteins

Automatic matches of the figure's words to Homo sapiens gene names (unchecked): NLRP3, KPNA2, KPNA4, KPNA3
